SEPTIN7P5 (Homo sapiens): relations recorded in Comparative Toxicogenomics Database

SEPTIN7P5 is affected by cadmium dichloride [PMID 26472689].